SRSF11 (serine and arginine rich splicing factor 11)
Homo sapiens, CollecTRI2

Regulator class: other regulator or complex
Content: signed links from curated resources and from text mining of abstracts (ExTRI2); counts in brackets are statements of an increase or a decrease

Targets with no sign in the literature, given a positive sign by the database's default rules (1):
- FOXP3 (forkhead box P3): IntAct; PMID 20574810
